Cyproterone Acetate
Rattus norvegicus, Comparative Toxicogenomics Database, MeSH D017373

Cyproterone Acetate results in increased expression of mRNA:
- Kpna1, Kpna2, Kpna3 (PMID 16906019)
- Hsd3b5, Prlr (PMID 25603467)

Cyproterone Acetate results in decreased expression of mRNA:
- Kpna2, Kpna4, Kpna5 (PMID 16906019)
- Nos2 (PMID 20463352)

Cyproterone Acetate binds to protein:
- Ar (PMID 14565775)

Cyproterone Acetate results in increased expression of protein:
- Lhb (PMID 20463352)

Interactions in context:
- [EGF protein co-treated with Cyproterone Acetate] results in increased expression of MYC mRNA (PMID 12632255)
- [Cyproterone Acetate co-treated with Testosterone] results in increased expression of HSD3B5 mRNA (PMID 25603467)
- Cyproterone Acetate inhibits the reaction [testosterone enanthate results in decreased expression of LHB protein] (PMID 20463352, 23085480)
- Cyproterone Acetate inhibits the reaction [testosterone enanthate results in increased expression of NOS2 mRNA] (PMID 20463352)
- Cyproterone Acetate inhibits the reaction [testosterone enanthate results in increased expression of NOS2 protein] (PMID 23085480)
- Cyproterone Acetate inhibits the reaction [Cadmium Chloride results in increased expression of PBSN mRNA] (PMID 11751618)
- Cyproterone Acetate inhibits the reaction [testosterone enanthate results in increased expression of PDE5A mRNA] (PMID 20463352)
- Cyproterone Acetate inhibits the reaction [Testosterone results in decreased expression of PRL mRNA] (PMID 25603467)
- [Cyproterone Acetate co-treated with Testosterone] results in increased expression of PRLR mRNA (PMID 25603467)

Effects on cell and tissue processes:
- Cyproterone Acetate results in increased detection of oxidative stress, in Liver (PMID 24486436)
- [Cyproterone Acetate co-treated with INS co-treated with EGF] results in increased DNA synthesis involved in DNA repair, in Hepatocytes, Cells, Cultured (PMID 1347714)
- Flutamide inhibits the reaction [[Cyproterone Acetate co-treated with INS co-treated with EGF] results in increased DNA synthesis involved in DNA repair], in Hepatocytes, Cells, Cultured (PMID 1347714)
- GGT1 promotes the reaction [[Cyproterone Acetate co-treated with INS co-treated with EGF] results in increased DNA synthesis involved in DNA repair], in Hepatocytes, Cells, Cultured (PMID 1347714)
- Promegestone promotes the reaction [[Cyproterone Acetate co-treated with INS co-treated with EGF] results in increased DNA synthesis involved in DNA repair], in Hepatocytes, Cells, Cultured (PMID 1347714)
